Pathway figure: Inhibitory signals of the Toll-like receptor (TLR)4-induced MyD88-dependent signaling pathway
Paper: Bench-to-bedside review: Endotoxin tolerance as a model of leukocyte reprogramming in sepsis. Jean-Marc Cavaillon, et al. Crit Care. 2006;10(5):233-233. PMC1751079, F1
Candidate Homo sapiens genes, from OCR of the figure and alias matching: CD14, TLR4, ST2, SIGIRR, MYD88, TOLLIP, IRAK1, IRAK2, IRAK4, TRAF6, TRAF4, DOK1, SOCS3, RAN, SP1, TNF
Candidate Mus musculus genes, from OCR of the figure and alias matching: Cd14, Tlr4, Sigirr, Myd88, Tollip, Irak1, Irak2, Irak4, Traf6, Traf4, ap, Apk, Dok1, Socs3, Ran, Sp1, Tnf

Caption: Inhibitory signals of the Toll-like receptor (TLR)4-induced MyD88-dependent signaling pathway. In addition to negative signals delivered by cytokines, cell surface receptors and numerous intracellular molecules down-regulate the TLR4-dependent signaling pathways following its activation by endotoxin (lipopolysaccharide (LPS)) (see text for further explanation). Small downwards and upwards arrows in squares indicate the down- or up-regulation, respectively, of the compound observed in endotoxin tolerant cells. Framed names of inhibitors indicate their demonstrated involvement in the endotoxin tolerance process. ABIN, A20 binding inhibitor of NF-κB activation; DUSP-1, dual specificity phosphatase 1; Erk, extracellular signal-related kinase; HO-1, heme oxygenase-1; IκB, inhibitor of κB; IRAK, IL-1 receptor associated kinase; MAPK, mitogen-activated protein kinase; MKP, MAPK phosphatase; MyD88, myeloid differentiation 88; NF-κB, nuclear factor-kappa B; pi3K, phosphatidylinositol 3-kinase; SHIP, SH1-containing inositol-5' phosphatase; SIGIRR, single immunoglobulin IL-1R-related molecule; SOCS, suppressor of cytokine signaling; STAT, signal transducer and activator of transcription; TAK1, TGFβ activating kinase 1; TGF, transforming growth factor; Tollip, Toll interacting protein; TRAF, TNF receptor associated factor.
